MNXR137270: Microsomal beta-keto-reductase

Reaction: NADP(+) (MNXM5) + 3-hydroxy-C14-CoA (MNXM6804) = 3-keto-C14-CoA (MNXM6819) + NADPH (MNXM738702)
Not balanced or not checked.
Compounds:
- NADP(+) (MNXM5; chebi:58349), C21H25N7O17P3, charge -3, SMILES NC(=O)C1=CC=C[N+]([C@@H]2O[C@H](COP(=O)([O-])OP(=O)([O-])OC[C@H]3O[C@@H](N4C=NC5=C4N=CN=C5N)[C@H](OP(=O)([O-])[O-])[C@@H]3O)[C@@H](O)[C@H]2O)=C1
- 3-hydroxy-C14-CoA (MNXM6804; seedM:cpd16769)
- 3-keto-C14-CoA (MNXM6819; seedM:cpd16781)
- NADPH (MNXM738702; chebi:57783), C21H26N7O17P3, charge -4, SMILES NC(=O)C1=CN([C@@H]2O[C@H](COP(=O)([O-])OP(=O)([O-])OC[C@H]3O[C@@H](N4C=NC5=C4N=CN=C5N)[C@H](OP(=O)([O-])[O-])[C@@H]3O)[C@@H](O)[C@H]2O)C=CC1

The same reaction in each source database:
- ModelSEED rxn12999 (Microsomal beta-keto-reductase; IFA38_1): NADPH + H+ + 3-keto-C14-CoA = NADP + 3-hydroxy-C14-CoA
